Pathway figure: Activation of the Pi3K/Tor pathway by insulin and glutamate
Paper: Insulin Signaling and Autism. Michael Stern. Front Endocrinol (Lausanne). 2011;2:54. PMC3355926, F1
Candidate Homo sapiens genes, from OCR of the figure and alias matching: PTEN, TSC1, TSC2, NF1, FMR1

Caption: Activation of the Pi3K/Tor pathway by insulin and glutamate. The relationships among the genes described in the text are shown. Proteins shown in red are PI3K/Tor pathway inhibitors, and autism is associated with loss of function mutation in these genes, whereas the proteins shown in green are PI3K/Tor pathway activators and autism is associated with gain of function alterations in these genes. Proteins shown in blue represent other pathway activators. For clarity, several molecular intermediates are omitted. See Hay and Sonenberg () for a more complete molecular description of this pathway.
